Reaction: gibberellin A29 + 2-oxoglutarate + O2 = CO2 + succinate + Gibberellin A29-catabolite
Not balanced or not checked.

The same reaction in each source database:
- ModelSEED: O2 + 2-Oxoglutarate + Gibberellin A29 = CO2 + Succinate + Gibberellin A29-catabolite

Names: RXN-114; reac_640

Source identifiers: ModelSEED rxn30776
MetaNetX MNXR179404
